Subunit: DHX15
Organism: Homo sapiens

Complexes listed under this subunit:
1. DHX15, SUGP1 [PDB; PDB:8ejm]
2. NKRF, DHX15 [PDB; PDB:6sh7, PDB:6sh6]
3. HT_SC_Cluster110: DHX15, NUCLEOLIN, AGGF1, DQX1, PINX1 [Compleat]
4. C2ORF3-Prp43-TFIP11 complex: DHX15, GCFC2, TFIP11 [CORUM; PMID 24304693]
5. Ntr1p/Ntr2p/Prp43p complex: DHX15, DQX1, TFIP11 [Compleat; PMID 16357217]
6. HT_DM_Cluster145: DHX15, SRSF11, LARP1B, LARP1, SUGP1, SUGP2, SREK1 [Compleat; PMID 22036573]